mandelamide amidase
Rhea reaction RHEA:22876

Enzyme classification: EC 3.5.1.86, mandelamide amidase
Equation: (R)-mandelamide + H2O = (R)-mandelate + NH4(+)
Left side:
- (R)-mandelamide: CHEBI:17352; formula C8H9NO2, charge 0; SMILES NC(=O)[C@H](O)c1ccccc1
- H2O [water]: CHEBI:15377; formula H2O, charge 0; SMILES O
Right side:
- (R)-mandelate: CHEBI:32382; formula C8H7O3, charge -1; SMILES O=C([O-])[C@H](O)c1ccccc1
- NH4(+) [ammonium]: CHEBI:28938; formula H4N, charge 1; SMILES [NH4+]
Reaction SMILES (left to right): NC(=O)[C@H](O)C1=CC=CC=C1.[H]O[H]>>O=C([O-])[C@H](O)C1=CC=CC=C1.[H][N+]([H])([H])[H]
Status: approved, chemically balanced.
Gene Ontology function: GO:0050537 mandelamide amidase activity
Cross-references: MetaCyc 3.5.1.86-RXN; KEGG R05783

Enzymes curated in Swiss-Prot (1 proteins, 1 organisms):
- Pseudomonas putida (Arthrobacter siderocapsulatus): mdlY, Mandelamide hydrolase (Q84DC4; experimental; PMID:12670968, PMID:15196015, PMID:19074156)

Literature: PMID:1660699, PMID:15196015, PMID:12670968, PMID:19074156
